Caption: An analysis of DEGs involved in the brassinosteroids biosynthetic pathway in Pyrus betulifolia under high-temperature stress. The six boxes from leaf to right represent H_9 h_1, H_9 h_2, H_9 h_3, H_0 h_1, H_0 h_2, and H_0 h_3, respectively. The expression levels for DEGs are normalized to log10 counts based on the fragments per kilobase of transcript per million mapped reads (FPKM) values and are presented in color; the blue-to-orange gradient denotes a gradual increase in gene expression
Paper: Transcriptome Analysis Reveals Key Genes Involved in the Response of Pyrus betuleafolia to Drought and High-Temperature Stress. Panpan Ma, et al. Plants (Basel). 2024 Jan;13(2). PMC10819556, F5
Pathway figure: An analysis of DEGs involved in the brassinosteroids biosynthetic pathway in Pyrus betulifolia under high-temperature stress
